LAT-LCK-LCP2-PLCG1 complex
Homo sapiens, CORUM

The authors show that in pervanadate-treated Jurkat cells, but not in J.CaM1.6 cells, three tyrosine-phosphorylated proteins with molecular weights about 59, 76 and 150 Kd, corresponding to Lck, SLP76, PLC-gamma-1 were co-precipitated with LAT.

Synonyms: LCK-SLP76-PLC-gamma-1-LAT complex, pervanadate-activated
Functions: cell surface receptor protein tyrosine kinase signaling pathway; response to stimulus
Cell line: HEK293 cells, Jurkat cells
Purification: coimmunoprecipitation
Reference: PMID 16938345

Subunits (4):
- LCK (LCK proto-oncogene, Src family tyrosine kinase): Tyrosine-protein kinase Lck
- LCP2 (lymphocyte cytosolic protein 2): Lymphocyte cytosolic protein 2
- PLCG1 (phospholipase C gamma 1): 1-phosphatidylinositol 4,5-bisphosphate phosphodiesterase gamma-1
- LAT (linker for activation of T cells): Linker for activation of T-cells family member 1
